Curated chemical-gene interactions, Comparative Toxicogenomics Database
Organism: Homo sapiens

The compound results in decreased activity of protein:
- CYP2D6 (PMID 31278966)

Effects on cell and tissue processes:
- the compound results in increased cell death, in Cell Line, Tumor (PMID 27067106)
- tempol inhibits the reaction [the compound results in increased cell death], in Cell Line, Tumor (PMID 27067106)
- the compound results in increased lipid catabolic process, in Cell Line, Tumor (PMID 27067106)
- the compound results in increased nitric oxide biosynthetic process, in Cell Line, Tumor (PMID 27067106)

Compound: fipronil sulfone (MeSH C534368)
